EC 5.2.1.8: peptidylprolyl isomerase (BRENDA) (part 7 of 14)

IC50:
- 0.00000265 mM for cyclosporin A; Homo sapiens [Xu 2008]
- 0.000014 mM for cyclosporin A (10°C, pH 7.9); Schistosoma mansoni [Gourlay 2007]
- 0.000016 mM for cyclosporin A (IC50: 16 nM); Caenorhabditis elegans [Dornan 1999]
- 0.000032 mM for cyclo(D-Ala-Sar-D-pThr-Pip-Nal-Tyr-Gln)-Lys-SH; Homo sapiens [Liu 2010]
- 0.000043 mM for cyclo(D-Ala-Gly-D-pThr-Pip-Nal-Orn-Gln); Homo sapiens [Liu 2010]
- 0.00005 mM for cyclosporin A (IC50: 50 nM); Caenorhabditis elegans [Picken 2002]
- 0.00011 mM for FK506 (IC50: 110 nM); Zea mays [Hueros 1998]
- 0.00022 mM for cyclo(D-Arg-D-Arg-D-pThr-Pip-Nal-Arg-Gln); Homo sapiens [Liu 2010]
- 0.00025 mM for FK506 (IC50: 250 nM); Methanothermococcus thermolithotrophicus [Furutani 1998]
- 0.00031 mM for cyclo(D-Ala-Sar-D-pThr-Pip-Nal-Tyr-Gln); Homo sapiens [Liu 2010]
- 0.00059 mM for N,N''-(4,6-dibromo-1,3-phenylene)bis[3-(4-iodophenyl)urea]; Homo sapiens [Wu 2003]
- 0.00062 mM for 3,5-dichloro-N-[3-([[(2,4-dibromophenyl)amino]carbonyl]amino)phenyl]benzamide; Homo sapiens [Wu 2003]
- 0.00069 mM for 3,5-dichloro-N-[3-([[(3,5-dichlorophenyl)amino]carbonyl]amino)phenyl]benzamide; Homo sapiens [Wu 2003]
- 0.00087 mM for 3,5-dichloro-N-[3-[(3,3-diphenylpropanoyl)amino]phenyl]benzamide; Homo sapiens [Wu 2003]
- 0.00088 mM for 3,5-dichloro-N-(3-[(2-naphthylacetyl)amino]phenyl)benzamide; Homo sapiens [Wu 2003]
- 0.0009-4 mM for 3,5-dichloro-N-[3-[([[4-(trifluoromethyl)phenyl]amino]carbonyl)amino]phenyl]benzamide; Homo sapiens [Wu 2003]
- 0.00093 mM for N,N'-1,3-phenylenebis(3,5-dichlorobenzamide); Homo sapiens [Wu 2003]
- 0.001 mM for acetyl-Ala-Ala-D-Ser(PO3H2)-Pro-Leu-NH-4-nitroanilide (IC50: 0.001 mM); Homo sapiens [Zhang 2002]
- 0.0011 mM for cyclo(Arg-Arg-Arg-D-pThr-Pip-Nal-Arg-Arg-Gln); Homo sapiens [Liu 2010]
- 0.0011 mM for cyclo(D-Ala-Ile-D-pSer-Pro-Nal-Orn-Gln); Homo sapiens [Liu 2010]
- 0.0015 mM for diethyl 1,3,8,10-tetrahydro-1,3,8,10-tetraoxoanthra[2,1,9-def:6,5,10-d'e'f']diisoquinoline-2,9-diacetate (IC50: 0.0015 mM); Mus musculus [Uchida 2003]
- 0.0015 mM for diethyl-1,3,6,8-tetrahydro-1,3,6,8-tetraoxobenzo[lmn][3,8]phenanthroline 2,7-diacetate (IC50: 0.0015 mM, inhibitor with the least non-specific toxicity); Mus musculus [Uchida 2003]
- 0.00167 mM for (2,5-dimethyl-1-benzofuran-3-yl)(5'-fluoro-2',4-dihydroxy-1,1'-biphenyl-3-yl)methanone (pH and temperature not specified in the publication); Homo sapiens [Hediger 2012]
- 0.002 mM for 2,7-dimethylbenzo[lmn][3,8]phenanthroline-1,3,6,8(2H,7H)-tetrone (IC50: 0.002 mM); Mus musculus [Uchida 2003]
- 0.0025 mM for cyclo(D-Arg-D-Arg-D-pThr-Pip-Nal-Arg-D-Arg-D-Arg-D-Arg-Gln); Homo sapiens [Liu 2010]
- 0.0036 mM for 4-[2-(3,5-dimethyl-2-oxocyclohexyl)-2-hydroxyethyl]-2,6-piperidinedione; Homo sapiens [Christner 1999]
- 0.004 mM for Phe-Ser(PO3H2)-PSI[CS-N]-Pro-Phe-NH-4-nitroanilide (IC50: 0.004 mM); Homo sapiens [Zhang 2002]
- 0.0044 mM for 4-[2-(3,5-dimethyl-2-oxocyclohexyl)-2-hydroxyethyl]-2,6-piperidinedione-1-(ethyl ethanoate); Homo sapiens [Christner 1999]
- 0.0045 mM for [3-[(5'-fluoro-2',4-dihydroxy-1,1'-biphenyl-3-yl)carbonyl]-2-methyl-1-benzofuran-5-yl]acetonitrile (pH and temperature not specified in the publication); Homo sapiens [Hediger 2012]
- 0.0079 mM for 1-(pyridin-3-ylthio)bicyclo[3.3.1]nonan-3-one; Homo sapiens [Wang 2006]
- 0.0086 mM for methyl N-([(1R,2E)-2-[(2S)-2-hydroxy-4-methylpentylidene]-1-methylcyclopentyl]carbonyl)-L-tyrosinate; Homo sapiens [Wang 2006]
- 0.0092 mM for (1R,5S)-1-(phenylthio)bicyclo[3.3.1]nonan-3-one; Homo sapiens [Wang 2006]
- 0.01 mM for (2,5-dimethyl-1-benzofuran-3-yl)(3',4,5'-trihydroxy-1,1'-biphenyl-3-yl)methanone (above, pH and temperature not specified in the publication); Homo sapiens [Hediger 2012]
- 0.012 mM for cyclosporin A (pH 8.0, 8.5°C); Homo sapiens [Chen 2015]
- 0.015 mM for Suc-Ala-GlyPSI(PO2Et-N)Pro-Phe-4-nitroanilide (10°C); Homo sapiens [Demange 2002]
- 0.0216 mM for 2-(4-((2R)-2-[(1R,3R,5R)-3,5-dimethyl-2-oxocyclohexyl]-2-hydroxyethyl)-2,6-dioxopiperidin-1-yl)acetamide; Homo sapiens [Christner 1999]
- 0.0223 mM for 4-[2-(3,5-dimethyl-2-oxocyclohexyl)-2-hydroxyethyl]-2,6-piperidinedione-1-(4-ethyl butanoate); Homo sapiens [Christner 1999]
- 0.0275 mM for 1-(1H-imidazol-2-ylthio)bicyclo[3.3.1]nonan-3-one; Homo sapiens [Wang 2006]
- 0.0485 mM for (1R,5S)-1-(phenylsulfonyl)bicyclo[3.3.1]nonan-3-one; Homo sapiens [Wang 2006]
- 0.063 mM for cyclo(D-Ala-Gln-Glu-Mpa-Mal-Ile-Gln); Homo sapiens [Liu 2010]
- 0.065 mM for 5-methoxy-3H-spiro[1-benzofuran-2,1'-cyclopent[3]en]-3-one; Homo sapiens [Braun 2008]
- 0.077 mM for 5-methoxy-2',3'-dihydro-3H-spiro[1-benzofuran-2,1'-indene]-3-one; Homo sapiens [Braun 2008]
- 0.085 mM for acetyl-Ala-Ala-D-Ser-Pro-Leu-NH-4-nitroanilide (IC50: 0.085 mM); Homo sapiens [Zhang 2002]
- 0.097 mM for Phe-Ser-PSI[CS-N]-Pro-Phe-NH-4-nitroanilide (IC50: 0.097 mM); Homo sapiens [Zhang 2002]
- 0.1 mM for 5-methoxy-1',3'dihydro-3H-spiro[1-benzofuran-2,2'-indene]-3-one; Homo sapiens [Braun 2008]
- 0.17 mM for succinyl-Ala-Pro-Phe-4-nitroanilide (IC50: 0.17 mM); Homo sapiens [Demange 2001]
- 0.215 mM for Ac-Ala-GlyPSI(PO2Et-N)Pro-Phe-4-nitroanilide (10°C); Homo sapiens [Demange 2002]
- 0.3 mM for cyclo(Arg-Arg-Arg-D-Thr-Pip-Nal-Arg-Arg-Gln) (above); Homo sapiens [Liu 2010]
- 0.3 mM for cyclo(D-Arg-D-Arg-D-Thr-Pip-Nal-Arg-D-Arg-D-Arg-D-Arg-Gln) (above); Homo sapiens [Liu 2010]
- 0.3 mM for cyclo(D-Arg-D-Arg-D-Thr-Pip-Nal-Arg-Gln) (above); Homo sapiens [Liu 2010]
- 0.54 mM for Suc-Ala-Ala-Pro-Phe-4-nitroanilide (10°C); Homo sapiens [Demange 2002]
- 0.54 mM for succinyl-Ala-Ala-Pro-Phe-4-nitroanilide (IC50: 0.54 mM); Homo sapiens [Demange 2001]
- 0.7 mM for succinyl-Ala-Pro-Phe-4-carboxmethylanilide (IC50: 0.7 mM); Homo sapiens [Demange 2001]
- 0.77 mM for acetyl-Ala-Pro-Phe-4-nitroanilide (IC50: 0.77 mM); Homo sapiens [Demange 2001]
- 1 mM for Ac-Lys(Nepsilon-biotinoyl)-Ala-Ala-(t-butyl)Phe-Thr(PO3H2)-(methyl)Ala-beta-(2-naphthyl)Ala-Gln-NH2 (pH 7.8, 10°C); Homo sapiens [Wildemann 2006]
- 1.09 mM for succinyl-Pro-Phe-4-nitroanilide (IC50: 1.09 mM); Homo sapiens [Demange 2001]
- 14 mM for succinyl-Ala-Ala-Pro-NH2 (IC50: 14 mM); Homo sapiens [Demange 2001]
- 15 mM for Ac-Lys(Nepsilon-biotinoyl)-Ala-Ala-beta-(2-thienyl)Ala-Thr(PO3H2)-(methyl)Ala-beta-(2-naphthyl)Ala-Gln-NH2 (pH 7.8, 10°C); Homo sapiens [Wildemann 2006]
- 15 mM for Ac-Lys(Nepsilon-biotinoyl)-Ala-Ala-beta-(3-benzothienyl)Ala-Thr(PO3H2)-piperidine-2-carboxylic acid-beta-(2-naphthyl)Ala-Gln-NH2 (pH 7.8, 10°C); Homo sapiens [Wildemann 2006]
- 2 mM for Ser(PO3H2)-Pro (IC50: 2.0 mM); Homo sapiens [Zhang 2002]
- 30 mM for Ala-Pro (IC50: 30 mM); Homo sapiens [Demange 2001]
- 4.4 mM for succinyl-Ala-Ala-Pro-Phe-4-carboxymethylanilide (IC50: 4.4 mM); Homo sapiens [Demange 2001]
- 5.8 mM for succinyl-Ala-Pro-Phe-4-aminoanilide (IC50: 5.8 mM); Homo sapiens [Demange 2001]
- 7 mM for Ac-Lys(Nepsilon-biotinoyl)-Ala-Ala-beta-cyclohexylAla-Thr(PO3H2)-(methyl)Ala-beta-(2-naphthyl)Ala-Gln-NH2 (pH 7.8, 10°C); Homo sapiens [Wildemann 2006]
- 7 mM for acetyl-Ala-Pro-Phe-4-(trimethylammonium)anilide (IC50: 7 mM); Homo sapiens [Demange 2001]
- 8 mM for Ac-Lys(Nepsilon-biotinoyl)-Ala-Ala-(t-butyl)Phe-Thr(PO3H2)-Yaa-Zaa-Gln-NH2 (pH 7.8, 10°C); Homo sapiens [Wildemann 2006]

KM:
- kinetic analysis of Pin1, overview; Homo sapiens [Mercedes-Camacho 2013]
- ratio of kcat/Km is 4600000 per s and M at 15°C, pH 7.8; Lupinus luteus [Nuc 2008]
- 0.00045 mM for RNase T1 (trigger factor); Bacillus subtilis [Goethel 1998]
- 0.00065 mM for RNase T1 (disulfide-reduced and S-carboxymethylated form of a variant of Rnase T1 with Ser54Gly and Pro55Asn); Mycoplasma genitalium [Scholz 1998]
- 0.059 mM for N-succinyl-Ala-Leu-(cis)-Pro-Phe-4-nitroanilide (pH 7.5, temperature not specified in the publication); Corynebacterium glutamicum [Kallscheuer 2015]
- 0.104 mM for N-succinyl-Ala-Ala-(cis)-Pro-Phe-4-nitroanilide (pH 7.5, temperature not specified in the publication); Corynebacterium glutamicum [Kallscheuer 2015]
- 0.12 mM for succinyl-Ala-Glu-Pro-Phe-7-amido-4-methylcoumarin; Mus musculus [Uchida 2003]
- 0.17 mM for N-succinyl-Ala-Glu-(trans)-Pro-Phe-4-nitroanilide (mutant R68A/R69A, 0°C, pH 7.5); Homo sapiens [Behrsin 2007]
- 0.31 mM for N-succinyl-Ala-Glu-(trans)-Pro-Phe-4-nitroanilide (wild-type, 0°C, pH 7.5); Homo sapiens [Behrsin 2007]
- 0.37 mM for N-succinyl-Ala-Glu-(trans)-Pro-Phe-4-nitroanilide (mutant C113D, 0°C, pH 7.5); Homo sapiens [Behrsin 2007]
- 0.41 mM for N-succinyl-Ala-Glu-(trans)-Pro-Phe-4-nitroanilide (mutant C113S, 0°C, pH 7.5); Homo sapiens [Behrsin 2007]
- 0.451 mM for succinyl-Ala-Ala-Pro-Phe 4-nitroanilide; Legionella pneumophila [Schmidt 1996]
- 0.53 mM for Ala-Gly-PSI[CS-N]-Pro-Phe-4-nitroanilide; Homo sapiens [Schutkowski 1995]
- 0.585 mM for succinyl-Ala-Lys-Pro-Phe-4-nitroanilide; Homo sapiens [Schmidt 1996]
- 0.7 mM for N-succinyl-Ala-Glu-(trans)-Pro-Phe-4-nitroanilide (mutant K63A, 0°C, pH 7.5); Homo sapiens [Behrsin 2007]
- 0.788 mM for succinyl-Ala-Lys-Pro-Phe-4-nitroanilide; Legionella pneumophila [Schmidt 1996]
- 0.814 mM for N-succinyl-Ala-Ala-(cis)-Pro-Phe-4-nitroanilide (pH 8.0, 8.5°C); Homo sapiens [Chen 2015]
- 1.247 mM for succinyl-Ala-Ala-Pro-Phe 4-nitroanilide; Homo sapiens [Schmidt 1996]
- 2 mM for TRYWNAKMK-(cis)-PFIFGA (wild-type, pH 7.5, temperature not specified in the publication); Thermus thermophilus [Quistgaard 2016]
- for RNase T1 (ratio kcat/Km value of 43 per mM and s, pH 6.6); Bordetella pertussis [Hodak 2008]
- for succinyl-Ala-Ala-(cis)-Pro-Phe-4-nitroanilide (kcat/Km ratio is 14.1 per mM and s); Haemaphysalis longicornis [Boldbaatar 2008]
- for succinyl-Ala-Ala-(cis)-Pro-Phe-4-nitroanilide (kcat/Km ratio is 21 per mM and s); Haemaphysalis longicornis [Boldbaatar 2008]
- for succinyl-Ala-Ala-(cis)-Pro-Phe-4-nitroanilide (specificity constant kcat/Km for (His)6-RcCYP1 is 9.48 per microM and s); Ricinus communis [Gottschalk 2008]

kcat:
- ratio of kcat/Km-value is 2,000,000 per M and s; Mycobacterium tuberculosis [Henriksson 2004]
- ratio of kcat/Km-value is 410000 per M and s; Neisseria gonorrhoeae [Leuzzi 2005]
- 0.006 s-1 for succinyl-Ala-Ala-(cis)-Pro-Lys-4-methylcoumarin-7-amide (20°C, pH 7.4, mutant DELTA208-213); Oryctolagus cuniculus [Jordens 2005]
- 0.008 s-1 for succinyl-Ala-Ala-(cis)-Pro-Lys-4-methylcoumarin-7-amide (20°C, pH 7.4, mutant DELTA208-213, presence of 1 mM MgATP); Oryctolagus cuniculus [Jordens 2005]
- 0.011 s-1 for succinyl-Ala-Ala-(cis)-Pro-Lys-4-methylcoumarin-7-amide (20°C, pH 7.4, mutant D205G of Ypa1); Saccharomyces cerevisiae [Jordens 2005]
- 0.016 s-1 for succinyl-Ala-Ala-(cis)-Pro-Lys-4-methylcoumarin-7-amide (20°C, pH 7.4, mutant D205G of Ypa1, presence of 1 mM MgATP); Saccharomyces cerevisiae [Jordens 2005]
- 0.02 s-1 for succinyl-Ala-Ala-(cis)-Pro-Phe 4-methylcoumarin 7-amide (20°C, pH 7.4, wild-type Ypa1); Saccharomyces cerevisiae [Jordens 2005]
- 0.03 s-1 for succinyl-Ala-Ala-(cis)-Pro-Lys-4-methylcoumarin-7-amide (20°C, pH 7.4, wild-type); Oryctolagus cuniculus [Jordens 2005]
- 0.03 s-1 for succinyl-Ala-Ala-(cis)-Pro-Lys-4-methylcoumarin-7-amide (20°C, pH 7.4, wild-type Ypa2); Saccharomyces cerevisiae [Jordens 2005]
- 0.03 s-1 for succinyl-Ala-Ala-(cis)-Pro-Phe 4-methylcoumarin 7-amide (20°C, pH 7.4, wild-type); Oryctolagus cuniculus [Jordens 2005]
- 0.036 s-1 for N-succinyl-Ala-Ala-(cis)-Pro-Phe-4-nitroanilide (pH 8.0, 15°C); Arabidopsis thaliana [Kaur 2015]
- 0.05 s-1 for succinyl-Ala-Ala-(cis)-Pro-Lys-4-methylcoumarin-7-amide (20°C, pH 7.4, wild-type Ypa2, presence of 1 mM MgATP); Saccharomyces cerevisiae [Jordens 2005]
- 0.07 s-1 for succinyl-Ala-Ala-(cis)-Pro-Phe 4-methylcoumarin 7-amide (20°C, pH 7.4, wild-type Ypa1, presence of 1 mM MgATP); Saccharomyces cerevisiae [Jordens 2005]
- 0.1 s-1 for succinyl-Ala-Ala-(cis)-Pro-Lys-4-methylcoumarin-7-amide (20°C, pH 7.4, wild-type, presence of 1 mM MgATP); Oryctolagus cuniculus [Jordens 2005]
- 0.19 s-1 for succinyl-Ala-Ala-(cis)-Pro-Phe 4-methylcoumarin 7-amide (20°C, pH 7.4, wild-type, presence of 1 mM MgATP); Oryctolagus cuniculus [Jordens 2005]
- 0.45 s-1 for RNase T1 (disulfide-reduced and S-carboxymethylated form of a variant of Rnase T1 with Ser54Gly and Pro55Asn); Mycoplasma genitalium [Scholz 1998]
- 1060 s-1 for succinyl-Ala-Lys-Pro-Phe-4-nitroanilide; Legionella pneumophila [Schmidt 1996]
- 11 s-1 for N-succinyl-Ala-Glu-(trans)-Pro-Phe-4-nitroanilide (mutant K63A, 0°C, pH 7.5); Homo sapiens [Behrsin 2007]
- 140 s-1 for N-succinyl-Ala-Glu-(trans)-Pro-Phe-4-nitroanilide (wild-type, 0°C, pH 7.5); Homo sapiens [Behrsin 2007]
- 14600 s-1 for succinyl-Ala-Ala-Pro-Phe 4-nitroanilide; Homo sapiens [Schmidt 1996]
- 1480 s-1 for succinyl-Ala-Ala-Pro-Phe 4-nitroanilide; Homo sapiens [Schmidt 1996]
- 172 s-1 for N-succinyl-Ala-Ala-(cis)-Pro-Phe-4-nitroanilide (pH 7.5, temperature not specified in the publication); Corynebacterium glutamicum [Kallscheuer 2015]
- 18 s-1 for N-succinyl-Ala-Glu-(trans)-Pro-Phe-4-nitroanilide (mutant R68A/R69A, 0°C, pH 7.5); Homo sapiens [Behrsin 2007]
- 1820 s-1 for succinyl-Ala-Ala-Pro-Phe 4-nitroanilide; Legionella pneumophila [Schmidt 1996]
- 29 s-1 for N-succinyl-Ala-Glu-(trans)-Pro-Phe-4-nitroanilide (mutant C113D, 0°C, pH 7.5); Homo sapiens [Behrsin 2007]
- 3.7 s-1 for N-succinyl-Ala-Glu-(trans)-Pro-Phe-4-nitroanilide (mutant C113S, 0°C, pH 7.5); Homo sapiens [Behrsin 2007]
- 34.2 s-1 for N-succinyl-Ala-Ala-(cis)-Pro-Phe-4-nitroanilide (pH 8.0, 8.5°C); Homo sapiens [Chen 2015]
- 58 s-1 for N-succinyl-Ala-Leu-(cis)-Pro-Phe-4-nitroanilide (pH 7.5, temperature not specified in the publication); Corynebacterium glutamicum [Kallscheuer 2015]
- 70000 s-1 for TRYWNAKMK-(cis)-PFIFGA (wild-type, pH 7.5, temperature not specified in the publication); Thermus thermophilus [Quistgaard 2016]

kcat/KM:
- 0.78 mM-1 s-1 for N-succinyl-Ala-Leu-(cis)-Pro-Phe-p-nitroanilide (pH 7.8, 15°C); Halobacterium salinarum [Iida 2000]
- 115 mM-1 s-1 for 4-aminobenzoyl-Cys-Lys-(trans)-Pro-Ala-Cys-(NO2)-Tyr-NH2 (wild type enzyme, with 50 mM dithiothreitol in 35 mM HEPES, pH 7.8, at 10°C); Escherichia coli [Helbig 2011]
- 1380 mM-1 s-1 for 4-aminobenzoyl-Cys-Phe-(trans)-Pro-Val-Cys-(NO2)-Tyr-NH2 (wild type enzyme, with 50 mM dithiothreitol in 35 mM HEPES, pH 7.8, at 10°C); Escherichia coli [Helbig 2011]
- 1470 mM-1 s-1 for N-succinyl-Ala-Leu-(cis)-Pro-Phe-4-nitroanilide (wild-type, pH 7.5, temperature not specified in the publication); Thermus thermophilus [Quistgaard 2016]
- 1700 mM-1 s-1 for N-succinyl-Ala-Ala-(cis)-Pro-Phe-4-nitroanilide (pH 7.5, temperature not specified in the publication); Corynebacterium glutamicum [Kallscheuer 2015]
- 248000 mM-1 s-1 for TRYWNAKMK-(cis)-PFIFGA (mutant lacking the insert-in-flap domain, pH 7.5, temperature not specified in the publication); Thermus thermophilus [Quistgaard 2016]
- 25.9 mM-1 s-1 for N-succinyl-Ala-Leu-(cis)-Pro-Phe-4-nitroanilide (at 10 °C in 35 mM sodium HEPES buffer, pH 7.8); Trypanosoma cruzi [Erben 2010]
- 3.45 mM-1 s-1 for 4-aminobenzoyl-Cys-Phe-(trans)-Pro-Val-Cys-(NO2)-Tyr-NH2 (mutant enzyme G148D, with 50 mM dithiothreitol in 35 mM HEPES, pH 7.8, at 10°C); Escherichia coli [Helbig 2011]
- 30 mM-1 s-1 for RNase T1 (mutant Y15A, pH not specified in the publication, temperature not specified in the publication); Escherichia coli [Polley 2016]
- 338 mM-1 s-1 for RNase T1 (mutant A82P, pH not specified in the publication, temperature not specified in the publication); Escherichia coli [Polley 2015]
- 368000 mM-1 s-1 for TRYWNAKMK-(cis)-PFIFGA (wild-type, pH 7.5, temperature not specified in the publication); Thermus thermophilus [Quistgaard 2016]
- 4.2 mM-1 s-1 for N-succinyl-Ala-Phe-(cis)-Pro-Phe-4-nitroanilide (at 10 °C in 35 mM sodium HEPES buffer, pH 7.8); Trypanosoma cruzi [Erben 2010]
- 42 mM-1 s-1 for N-succinyl-Ala-Ala-(cis)-Pro-Phe-4-nitroanilide (pH 8.0, 8.5°C); Homo sapiens [Chen 2015]
- 46 mM-1 s-1 for RNase T1 (mutant I65P, pH not specified in the publication, temperature not specified in the publication); Escherichia coli [Polley 2015]
- 491 mM-1 s-1 for RNase T1 (mutant V72P, pH not specified in the publication, temperature not specified in the publication); Escherichia coli [Polley 2015]
- 5.11 mM-1 s-1 for 4-aminobenzoyl-Cys-Lys-(trans)-Pro-Ala-Cys-(NO2)-Tyr-NH2 (mutant enzyme, with 50 mM dithiothreitol in 35 mM HEPES, pH 7.8, at 10°C); Escherichia coli [Helbig 2011]
- 6.7 mM-1 s-1 for N-succinyl-Ala-Ala-(cis)-Pro-Phe-4-nitroanilide (at 10 °C in 35 mM sodium HEPES buffer, pH 7.8); Trypanosoma cruzi [Erben 2010]
- 600 mM-1 s-1 for N-succinyl-Ala-Leu-(cis)-Pro-Phe-4-nitroanilide (pH 7.5, temperature not specified in the publication); Corynebacterium glutamicum [Kallscheuer 2015]
- 7.4 mM-1 s-1 for N-succinyl-Ala-Glu-(cis)-Pro-Phe-4-nitroanilide (at 10 °C in 35 mM sodium HEPES buffer, pH 7.8); Trypanosoma cruzi [Erben 2010]
- 760 mM-1 s-1 for RNase T1 (wild-type, pH not specified in the publication, temperature not specified in the publication); Escherichia coli [Polley 2016]
- 818 mM-1 s-1 for RNase T1 (wild-type, pH not specified in the publication, temperature not specified in the publication); Escherichia coli [Polley 2015]
- 850 mM-1 s-1 for N-succinyl-Ala-Leu-(cis)-Pro-Phe-4-nitroanilide (mutant lacking the insert-in-flap domain, pH 7.5, temperature not specified in the publication); Thermus thermophilus [Quistgaard 2016]
- 96.9 mM-1 s-1 for 4-aminobenzoyl-Cys-Lys-(trans)-Pro-Gly-Cys-(NO2)-Tyr-NH2 (wild type enzyme, with 50 mM dithiothreitol in 35 mM HEPES, pH 7.8, at 10°C); Escherichia coli [Helbig 2011]
- 97.1 mM-1 s-1 for N-succinyl-Ala-Arg-(cis)-Pro-Phe-4-nitroanilide (at 10 °C in 35 mM sodium HEPES buffer, pH 7.8); Trypanosoma cruzi [Erben 2010]

Specific activity:
- WW module of enzyme can act as a negative regulator of enzymatic activity when multiple phosphorylation is present in substrates; Homo sapiens [Smet 2005]
- ratio kcat/Km is 11000000 per M and s; Schistosoma mansoni [Gourlay 2007]
- the isomerization and disulfide-reduction activities are two independent functions of the enzyme that both are regulated by the redox state of the active centre. Dithiol-disulfide transitions have a regulatory role in protein function; Arabidopsis thaliana [Laxa 2007]
- 132.9 µmol/min/mg; Schistosoma mansoni [Bulgi 1998]
- 16.2 µmol/min/mg (substrate N-succinyl-Ala-Leu-(cis)-Pro-Phe-4-nitroanilide, pH 6.0, 5°C); Vibrio anguillarum [Kim 2014]
- 17.1 µmol/min/mg (substrate N-succinyl-Ala-His-(cis)-Pro-Phe-4-nitroanilide, pH 6.0, 5°C); Vibrio anguillarum [Kim 2014]
- 25.8 µmol/min/mg (substrate N-succinyl-Ala-Phe-(cis)-Pro-Phe-4-nitroanilide, pH 6.0, 5°C); Vibrio anguillarum [Kim 2014]

Function:
- EF0685, EF1534, and EF2898 protein sequence comparisons, overview; Enterococcus faecalis [Reffuveille 2012]
- ROF2 overexpressing plants show tolerance to toxic cations such as lithium, norspermidine and hygromycin B, whose uptake is driven by the membrane potential, due to activation of the electrogenic plasma membrane proton pump, ROF2 activates K+ transport, H+-ATPase, phenotypes, overview; Arabidopsis thaliana [Bissoli 2012]
- SurA and FkpA are not involved in the starvation-stress response, SSR. Genes surA and fkpA appear to be dispensable for the cross-resistance of carbon-starved cells to oxidative stress; Salmonella enterica subsp. enterica serovar Typhimurium [Kenyon 2010]
- Y100 is a key residue for the catalytic activity, catalytic mechanism of PvFKBP35-mediated cis-trans isomerization of substrate, overview; Plasmodium vivax [Alag 2013]
- active site Cys113; Homo sapiens [Mercedes-Camacho 2013]
- length of helix alpha3 contributes significantly to the preservation of the structure, function, and stability of Escherichia coli FKBP22. Homology modeling of the three-dimensional enzyme structure, overview; Escherichia coli [Jana 2012]
- the canonical FKBP catalytic domain actively increases the rate of isomerization of three decapeptides derived from the N-terminus of yeast histone H3, whereas maintaining intrinsic cis and trans populations. A notable feature of the FKBP catalytic domain is a prominent hydrophobic pocket that is thought to bind the proline. Specifically, Trp345 lies at the bottom of the hydrophobic pocket, with the additional residues Tyr313, Phe323, Phe332, Phe334, Val341, Ile342, Tyr368, and Phe384 forming the sides of the proline-binding cavity. The final residue, Asp324, provides a contrast to the largely hydrophic nature of the cavity. Asp324 along with the less-conserved Glu340 together comprise a small acidic region at the side of the hydrophobic pocket in Fpr4 that is otherwise surrounded by a large surface region enriched in positively charged amino acids; Saccharomyces cerevisiae [Monneau 2013]
- three-dimensional structure of GhPPI by homology modeling, molecular docking, structure of the substrate binding site of GhPPI, overview; Gossypium hirsutum [Wang 2014]
- evolution (ROF2 encodes a peptidyl-prolyl cis-trans isomerase of the FK506-binding protein class); Arabidopsis thaliana [Bissoli 2012]
- evolution (the enzyme belongs to the FK506-binding protein (FKBP) family of peptidyl-prolyl isomerases, PPIases, which share a canonical domain fold consisting of a beta-sheet composed of four large and two small -strands, opposed by a single main alpha-helix); Saccharomyces cerevisiae [Monneau 2013]
- evolution (the enzyme belongs to the FK506-binding protein (FKBP) family whose members are peptidyl-prolyl cis-trans isomerases with the enzymatic function attributed to the FKBP domain. Six members of this family localize to the mammalian endoplasmic reticulum. Four of them, FKBP22 (encoded by the FKBP14 gene), FKBP23 (FKBP7), FKBP60 (FKBP9), and FKBP65 (FKBP10), are unique among all FKBPs as they contain the EF-hand motifs. All FKBP-EFs contain an endoplasmic reticulum retention signal at the C-terminus); Homo sapiens [Boudko 2014]
- evolution (the enzyme belongs to the parvulin family of peptidyl-prolyl cis/trans isomerases, PPIases); Gossypium hirsutum [Wang 2014]
- malfunction (Bacillus subtilis cells depleted of the PrsA protein are able to grow in the presence of a high concentration of magnesium (20 mM). PrsA depletion destabilizes penicillin-binding proteins); Bacillus subtilis [Hyyrylaeinen 2010]
- malfunction (Pin1 blockade leads to Bax cleavage, mitochondrial translocation and caspase 9 and 3 activation, irrespective of the presence of cytokines, and Pin1 blockade accelerates eosinophil apoptosis); Homo sapiens [Shen 2009]
- malfunction (Pin1 depletion is linked to a dysfunction of uncoating of human immunodeficiency virus type 1); Homo sapiens [Misumi 2010]
- malfunction (Pin1 is deregulated in many tumors); Homo sapiens [van der Horst 2009]
- malfunction (Pin1 knock-out mice exhibit impaired insulin signaling with glucose intolerance. Pin1 knock-out mice are resistant to diet-induced obesity); Mus musculus [Nakatsu 2011]
- malfunction (Pin1 plays a role in neurodegenerative disease such as Alzheimer's disease, Parkinson's disease, and amyotrophic lateral sclerosis, overview); Homo sapiens, Rattus norvegicus [Rudrabhatla 2010]
- malfunction (a DELTAef0685/DELTAef1534 mutant is more resistant to oxidative stress, is able to grow under a high manganese concentration, and shows altered resistance to ampicillin and quinolone antibiotics); Enterococcus faecalis [Reffuveille 2012]

References:
[Schutkowski 1995] Schutkowski, M.; W๖llner, S.; Fischer, G. Inhibition of peptidyl-prolyl cis/trans isomerase activity by substrate analog structures: thioxo tetrapeptide-4-nitroanilides (1995), Biochemistry, 34, 13016-13026.
[Furutani 1998] Furutani, M.; Iida, T.; Yamano, S.; Kamino, K.; Maruyama, T. Biochemical and genetic characterization of an FK506-sensitive peptidyl prolyl cis-trans isomerase from a thermophilic archaeon, Methanococcus thermolithotrophicus (1998), J. Bacteriol., 180, 388-394.
[Schmidt 1996] Schmidt, B.; Tradler, T.; Rahfeld, J.U.; Ludwig, B.; Jain, B.; Mann, K.; Rucknagel, K.P.; Janowski, B.; Schierhorn, A.; Kullertz, G.; Hacker, J.M.; Fischer, G. A cyclophilin-like peptidyl-prolyl cis/trans isomerase from Legionella pneumophila - characterization, molecular cloning and overexpression (1996), Mol. Microbiol., 21, 1147-1160.
[Bulgi 1998] Bulgi, F.; Khattab, A.; Vigneti, E.; Butler, R.; Cioli, D.; Klinkert, M.Q. Expression cloning and biochemical characterizations of recombinant cyclophilin proteins from Schistosoma manoni (1998), Protein Expr. Purif., 12, 340-346.
[Goethel 1998] Goethel, S.F.; Scholz, C.; Schmid, F.X.; Marahiel, M.A. Cyclophilin and trigger factor from Bacillus subtilis catalyze in vitro protein folding and are necessary for viability under starvation conditions (1998), Biochemistry, 37, 13392-13399.
[Zhang 2002] Zhang, Y.; Fuessel, S.; Reimer, U.; Schutkowski, M.; Fischer, G. Substrate-based design of reversible Pin1 inhibitors (2002), Biochemistry, 41, 11868-11877.
[Uchida 2003] Uchida, T.; Takamiya, M.; Takahashi, M.; Miyashita, H.; Ikeda, H.; Terada, T.; Matsuo, Y.; Shirouzu, M.; Yokoyama, S.; Fujimori, F.; Hunter, T. Pin1 and Par14 peptidyl prolyl isomerase inhibitors block cell proliferation (2003), Chem. Biol., 10, 15-24.
[Demange 2001] Demange, L.; Moutiez, M.; Vaudry, K.; Dugave, C. Interaction of human cyclophilin hCyp-18 with short peptides suggests the existence of two functionally independent subsites (2001), FEBS Lett., 505, 191-195.
[Dornan 1999] Dornan, J.; Page, A.P.; Taylor, P.; Wu, S.Y.; Winter, A.D.; Husi, H.; Walkinshaw, M.D. Biochemical and structural characterization of a divergent loop cyclophilin from Caenorhabditis elegans (1999), J. Biol. Chem., 274, 34877-34883.
[Scholz 1998] Scholz, C.; Mucke, M.; Rape, M.; Pecht, A.; Pahl, A.; Bang, H.; Schmid, F.X. Recognition of protein substrates by the prolyl isomerase trigger factor is independent of proline residues (1998), J. Mol. Biol., 277, 723-732.
[Picken 2002] Picken, N.C.; Eschenlauer, S.; Taylor, P.; Page, A.P.; Walkinshaw, M.D. Structural and biological characterisation of the gut-associated cyclophilin B isoforms from Caenorhabditis elegans (2002), J. Mol. Biol., 322, 15-25.
[Hueros 1998] Hueros, G.; Rahfeld, J.; Salamini, F.; Thompson, R. A maize FK506-sensitive immunophilin, mzFKBP-66, is a peptidylproline cis-trans-isomerase that interacts with calmodulin and a 36-kDa cytoplasmic protein (1998), Planta, 205, 121-131.
[Henriksson 2004] Henriksson, L.M.; Johansson, P.; Unge, T.; Mowbray, S.L. X-ray structure of peptidyl-prolyl cis-trans isomerase A from Mycobacterium tuberculosis (2004), Eur. J. Biochem., 271, 4107-4113.
[Smet 2005] Smet, C.; Wieruszeski, J.M.; Buee, L.; Landrieu, I.; Lippens, G. Regulation of Pin1 peptidyl-prolyl cis/trans isomerase activity by its WW binding module on a multi-phosphorylated peptide of Tau protein (2005), FEBS Lett., 579, 4159-4164.
[Jordens 2005] Jordens, J.; Janssens, V.; Longin, S.; Stevens, I.; Martens, E.; Bultynck, G.; Engelborghs, Y.; Lescrinier, E.; Waelkens, E.; Goris, J.; Van Hoof, C. The PP2A phosphatase activator (PTPA) is a novel peptidyl-prolyl cis/trans isomerase (2005), J. Biol. Chem., 281, 6349-6357.
[Leuzzi 2005] Leuzzi, R.; Serino, L.; Scarselli, M.; Savino, S.; Fontana, M.R.; Monaci, E.; Taddei, A.; Fischer, G.; Rappuoli, R.; Pizza, M. Ng-MIP, a surface-exposed lipoprotein of Neisseria gonorrhoeae, has a peptidyl-prolyl cis/trans isomerase (PPIase) activity and is involved in persistence in macrophages (2005), Mol. Microbiol., 58, 669-681.
[Laxa 2007] Laxa, M.; Koenig, J.; Dietz, K.J.; Kandlbinder, A. Role of the cysteine residues in Arabidopsis thaliana cyclophilin CYP20-3 in peptidyl-prolyl cis-trans isomerase and redox-related functions (2007), Biochem. J., 401, 287-297.
[Wang 2006] Wang, X.J.; Etzkorn, F.A. Peptidyl-prolyl isomerase inhibitors (2006), Biopolymers, 84, 125-146.
[Gourlay 2007] Gourlay, L.J.; Angelucci, F.; Baiocco, P.; Boumis, G.; Brunori, M.; Bellelli, A.; Miele, A.E. The three-dimensional structure of two redox states of cyclophilin A from Schistosoma mansoni. Evidence for redox regulation of peptidyl-prolyl cis-trans isomerase activity (2007), J. Biol. Chem., 282, 24851-24857.
[Christner 1999] Christner, C.; Wyrwa, R.; Marsch, S.; Kullertz, G.; Thiericke, R.; Grabley, S.; Schumann, D.; Fischer, G. Synthesis and cytotoxic evaluation of cycloheximide derivatives as potential inhibitors of FKBP12 with neurogenerative properties (1999), J. Med. Chem., 42, 3615-3622.
[Demange 2002] Demange, L.; Moutiez, M.; Dugave, C. Synthesis and evaluation of Glypsi(PO2R-N)Pro-containing pseudopeptides as novel inhibitors of the human cyclophilin hCyp-18 (2002), J. Med. Chem., 45, 3928-3933.
[Wu 2003] Wu, Y-Q.; Belyakov, S.; choi, c.; Limburg, D.; thomas, b.E.; Vaal, m.; Wei, L.; Wilkinson, D.E.; Holmes, A.; Fuller, M.; McCormick, J.; Conolly, M.; Moeller, T.; Steiner, J.; Hamilton, G.S. Synthesis and biological evaluation of non-peptidic cyclophilin ligands (2003), J. Med. Chem., 46, 1112-1115.
[Wildemann 2006] Wildemann, D.; Erdmann, F.; Alvarez, B.H.; Stoller, G.; Zhou, X.Z.; Fanghaenel, J.; Schutkowski, M.; Lu, K.P.; Fischer, G. Nanomolar inhibitors of the peptidyl prolyl cis/trans isomerase Pin1 from combinatorial peptide libraries (2006), J. Med. Chem., 49, 2147-2150.
[Behrsin 2007] Behrsin, C.D.; Bailey, M.L.; Bateman, K.S.; Hamilton, K.S.; Wahl, L.M.; Brandl, C.J.; Shilton, B.H.; Litchfield, D.W. Functionally important residues in the peptidyl-prolyl isomerase Pin1 revealed by unigenic evolution (2007), J. Mol. Biol., 365, 1143-1162.
[Xu 2008] Xu, L.R.; Yan, X.; Luo, M.; Guan, Y.X.; Yao, S.J. Preparation, characterization and refolding in vitro of a recombinant human cyclophilin A mutant: effect of a single Pro/Ser substitution on cyclophilin A structure and properties (2008), Biotechnol. Prog., 24, 302-310.
[Hodak 2008] Hodak, H.; Wohlkoenig, A.; Smet-Nocca, C.; Drobecq, H.; Wieruszeski, J.M.; Senechal, M.; Landrieu, I.; Locht, C.; Jamin, M.; Jacob-Dubuisson, F. The peptidyl-prolyl isomerase and chaperone Par27 of Bordetella pertussis as the prototype for a new group of parvulins (2008), J. Mol. Biol., 376, 414-426.
[Braun 2008] Braun, M.; Hessamian-Alinejad, A.; de Lacroix, B.F.; Alvarez, B.H.; Fischer, G. Novel spiroannulated 3-benzofuranones. Synthesis and inhibition of the human peptidyl prolyl cis/trans isomerase Pin1 (2008), Molecules, 13, 995-1003.
[Gottschalk 2008] Gottschalk, M.; Dolgener, E.; Xoconostle-Cazares, B.; Lucas, W.J.; Komor, E.; Schobert, C. Ricinus communis cyclophilin: functional characterisation of a sieve tube protein involved in protein folding (2008), Planta, 228, 687-700.
[Boldbaatar 2008] Boldbaatar, D.; Kilonzo, R.M.; Battur, B.; Umemiya, R.; Liao, M.; Tanaka, T.; Xuan, X.; Fujisaki, K. Identification of two forms of cyclophilin from the hard tick Haemaphysalis longicornis (2008), Process Biochem., 43, 615-625.
[Nuc 2008] Nuc, K.; Lesniewicz, K.; Nuc, P.; S?omski, R. Yellow lupine cyclophilin interacts with nucleic acids (2008), Protein Pept. Lett., 15, 719-723.
[Kenyon 2010] Kenyon, W.J.; Humphreys, S.; Roberts, M.; Spector, M.P. Periplasmic peptidyl-prolyl isomerases SurA and FkpA play an important role in the starvation-stress response (SSR) of Salmonella enterica serovar Typhimurium (2010), Antonie van Leeuwenhoek, 98, 51-63.
[van der Horst 2009] van der Horst, A.; Khanna, K.K. The peptidyl-prolyl isomerase Pin1 regulates cytokinesis through Cep55 (2009), Cancer Res., 69, 6651-6659.
[Rudrabhatla 2010] Rudrabhatla, P.; Pant, H.C. Phosphorylation-specific peptidyl-prolyl isomerization of neuronal cytoskeletal proteins by Pin1: implications for therapeutics in neurodegeneration (2010), J. Alzheimers Dis., 19, 389-403.
[Liu 2010] Liu, T.; Liu, Y.; Kao, H.Y.; Pei, D. Membrane permeable cyclic peptidyl inhibitors against human peptidylprolyl isomerase Pin1 (2010), J. Med. Chem., 53, 2494-2501.
[Shen 2009] Shen, Z.J.; Esnault, S.; Schinzel, A.; Borner, C.; Malter, J.S. The peptidyl-prolyl isomerase Pin1 facilitates cytokine-induced survival of eosinophils by suppressing Bax activation (2009), Nat. Immunol., 10, 257-265.
[Erben 2010] Erben, E.D.; Valguarnera, E.; Nardelli, S.; Chung, J.; Daum, S.; Potenza, M.; Schenkman, S.; Tellez-Inon, M.T. Identification of an atypical peptidyl-prolyl cis/trans isomerase from trypanosomatids (2010), Biochim. Biophys. Acta, 1803, 1028-1037.
[Misumi 2010] Misumi, S.; Inoue, M.; Dochi, T.; Kishimoto, N.; Hasegawa, N.; Takamune, N.; Shoji, S. Uncoating of human immunodeficiency virus type 1 requires prolyl isomerase Pin1 (2010), J. Biol. Chem., 285, 25185-25195.
[Nakatsu 2011] Nakatsu, Y.; Sakoda, H.; Kushiyama, A.; Zhang, J.; Ono, H.; Fujishiro, M.; Kikuchi, T.; Fukushima, T.; Yoneda, M.; Ohno, H.; Horike, N.; Kanna, M.; Tsuchiya, Y.; Kamata, H.; Nishimura, F.; Isobe, T.; Ogihara, T.; Katagiri, H.; Oka, Y.; Takahashi, S.; Kurihara, H.; Uchida, T.; Asano, T. Peptidyl-prolyl cis/trans isomerase NIMA-interacting 1 associates with insulin receptor substrate-1 and enhances insulin actions and adipogenesis (2011), J. Biol. Chem., 286, 20812-20822.
[Helbig 2011] Helbig, S.; Patzer, S.I.; Schiene-Fischer, C.; Zeth, K.; Braun, V. Activation of colicin M by the FkpA prolyl cis-trans isomerase/chaperone (2011), J. Biol. Chem., 286, 6280-6290.
[Hyyrylaeinen 2010] Hyyrylaeinen, H.L.; Marciniak, B.C.; Dahncke, K.; Pietiaeinen, M.; Courtin, P.; Vitikainen, M.; Seppala, R.; Otto, A.; Becher, D.; Chapot-Chartier, M.P.; Kuipers, O.P.; Kontinen, V.P. Penicillin-binding protein folding is dependent on the PrsA peptidyl-prolyl cis-trans isomerase in Bacillus subtilis (2010), Mol. Microbiol., 77, 108-127.
[Jana 2012] Jana, B.; Sau, S. The helix located between the two domains of a mip-like peptidyl-prolyl cis-trans isomerase is crucial for its structure, stability, and protein folding ability (2012), Biochemistry, 51, 7930-7939.
[Mercedes-Camacho 2013] Mercedes-Camacho, A.Y.; Mullins, A.B.; Mason, M.D.; Xu, G.G.; Mahoney, B.J.; Wang, X.; Peng, J.W.; Etzkorn, F.A. Kinetic isotope effects support the twisted amide mechanism of Pin1 peptidyl-prolyl isomerase (2013), Biochemistry, 52, 7707-7713.
[Hediger 2012] Hediger, T.; Frank, W.; Schumann, M.; Fischer, G.; Braun, M. Aryl hetaryl ketones and thioketones as efficient inhibitors of peptidyl-prolyl cis-trans isomerases (2012), Chem. Biodivers., 9, 2618-2634.
[Alag 2013] Alag, R.; Balakrishna, A.M.; Rajan, S.; Qureshi, I.A.; Shin, J.; Lescar, J.; Grueber, G.; Yoon, H.S. Structural insights into substrate binding by PvFKBP35, a peptidylprolyl cis-trans isomerase from the human malarial parasite Plasmodium vivax (2013), Eukaryot. Cell, 12, 627-634.
[Iida 2000] Iida, T.; Iwabuchi, T.; Ideno, A.; Suzuki, S.; Maruyama, T. FK506-binding protein-type peptidyl-prolyl cis-trans isomerase from a halophilic archaeum, Halobacterium cutirubrum (2000), Gene, 256, 319-326.
[Reffuveille 2012] Reffuveille, F.; Connil, N.; Sanguinetti, M.; Posteraro, B.; Chevalier, S.; Auffray, Y.; Rince, A. Involvement of peptidylprolyl cis/trans isomerases in Enterococcus faecalis virulence (2012), Infect. Immun., 80, 1728-1735.
[Monneau 2013] Monneau, Y.R.; Soufari, H.; Nelson, C.J.; Mackereth, C.D. Structure and activity of the peptidyl-prolyl isomerase domain from the histone chaperone Fpr4 toward histone H3 proline isomerization (2013), J. Biol. Chem., 288, 25826-25837.
[Bissoli 2012] Bissoli, G.; Ninoles, R.; Fresquet, S.; Palombieri, S.; Bueso, E.; Rubio, L.; Garcia-Sanchez, M.J.; Fernandez, J.A.; Mulet, J.M.; Serrano, R. Peptidyl-prolyl cis-trans isomerase ROF2 modulates intracellular pH homeostasis in Arabidopsis (2012), Plant J., 70, 704-716.
[Wang 2014] Wang, P.; Li, X.Z.; Cui, H.R.; Feng, Y.G.; Wang, X.Y. Identification and functional analysis of a novel parvulin-type peptidyl-prolyl isomerase from Gossypium hirsutum (2014), Plant Physiol. Biochem., 76, 58-66.
[Boudko 2014] Boudko, S.P.; Ishikawa, Y.; Nix, J.; Chapman, M.S.; Baechinger, H.P. Structure of human peptidyl-prolyl cis-trans isomerase FKBP22 containing two EF-hand motifs (2014), Protein Sci., 23, 67-75.
[Kallscheuer 2015] Kallscheuer, N.; Bott, M.; van Ooyen, J.; Polen, T. Single-domain peptidyl-prolyl cis/trans psomerase FkpA from Corynebacterium glutamicum improves the biomass yield at increased growth temperatures (2015), Appl. Environ. Microbiol., 81, 7839-7850 .
[Polley 2015] Polley, S.; Chakravarty, D.; Chakrabarti, G.; Chattopadhyaya, R.; Sau, S. Proline substitutions in a Mip-like peptidyl-prolyl cis-trans isomerase severely affect its structure, stability, shape and activity (2015), Biochim. Open, 1, 28-39 .
[Quistgaard 2016] Quistgaard, E.; Weininger, U.; Ural-Blimke, Y.; Modig, K.; Nordlund, P.; Akke, M.; Loew, C. Molecular insights into substrate recognition and catalytic mechanism of the chaperone and FKBP peptidyl-prolyl isomerase SlyD (2016), BMC Biol., 14, 82 .
[Polley 2016] Polley, S.; Chakravarty, D.; Chakrabarti, G.; Sau, S. Determining the roles of a conserved tyrosine residue in a Mip-like peptidyl-prolyl cis-trans isomerase (2016), Int. J. Biol. Macromol., 87, 273-280 .
[Chen 2015] Chen, J.; Chen, S.; Wang, J.; Zhang, M.; Gong, Z.; Wei, Y.; Li, L.; Zhang, Y.; Zhao, X.; Jiang, S.; Yu, L. Cyclophilin J is a novel peptidyl-prolyl isomerase and target for repressing the growth of hepatocellular carcinoma (2015), PLoS ONE, 10, e0127668 .
[Kaur 2015] Kaur, G.; Singh, S.; Singh, H.; Chawla, M.; Dutta, T.; Kaur, H.; Bender, K.; Snedden, W.A.; Kapoor, S.; Pareek, A.; Singh, P. Characterization of peptidyl-prolyl cis-trans isomerase- and calmodulin-binding activity of a cytosolic Arabidopsis thaliana cyclophilin AtCyp19-3 (2015), PLoS ONE, 10, e0136692 .
[Kim 2014] Kim, S.H.; Lee, J.M.; Kang, D.S.; Kim, D.G.; Ahn, S.H.; Kong, I.S. Expression, purification and characterization of soluble recombinant peptidyl-prolyl cis/trans isomerase from Vibrio anguillarum (2014), Protein Expr. Purif., 101, 54-60 .